A KEGG ortholog group

## Pathways
- RNA polymerase (map03020)
- Viral replication (map03240)
- Virion - Orthopoxvirus (map03268)

## Functional classification
- KEGG Orthology (KO) > Brite Hierarchies > Viral protein families > Viral proteins
- Enzymes > 2. Transferases > 2.7  Transferring phosphorus-containing groups > 2.7.7  Nucleotidyltransferases > 2.7.7.6  DNA-directed RNA polymerase
- Viral proteins > dsDNA viruses > Poxviridae
- RNA polymerases [br01611.html] > RNA polymerases in prokaryotes and eukaryotes

Name of this ortholog: Poxviridae DNA-directed RNA polymerase 18 kDa subunit
KEGG ortholog K21081
Symbol: RPO18
EC: 2.7.7.6

## Cross-references
- GO: 0003899

## References
- Ahn BY et al. Identification of the vaccinia virus gene encoding an 18-kilodalton subunit of RNA polymerase and demonstration of a 5' poly(A) leader on its early transcript. J Virol 64:3019-24 (1990) PMID:2335825
